Reduced-Pseudoazurins (cpd28072) in ModelSEED biochemistry

Synonyms: a reduced pseudoazurin

MetaCyc Reduced-Pseudoazurins

Formed in:
- H2O + Nitrous oxide + 2 Oxidized-Pseudoazurins <=> 2 H+ + 2 NO + Reduced-Pseudoazurins (rxn23072, EC 1.7.9.-)
- H2O + Nitrous oxide + 2 Oxidized-Pseudoazurins <=> 2 H+ + 2 NO + 2 Reduced-Pseudoazurins (rxn47723, EC 1.7.9.-)
- H2O + Nicotine + Oxidized-Pseudoazurins <=> 2 H+ + (S)-6-Hydroxynicotine + Reduced-Pseudoazurins (rxn60059)